Reaction: Stearoyl-CoA + D-Sphingosine <-> Coenzyme A + N-Stearoyl-D-sphingosine (SABIO-RK)
MetaNetX Reaction: MNXR129870

Bos taurus: sphingosine N-acyltransferase (EC 2.3.1.24). Source: Partial purification and characterization of sphingosine N-acyltransferase (ceramide synthase) from bovine liver mitochondrion-rich fraction (PMID 9655376).
  - D-Sphingosine + Stearoyl-CoA => N-Stearoyl-D-sphingosine + Coenzyme A; tissue liver; rate law Michaelis-Menten; pH 7.4, 37 °C; Km(Stearoyl-CoA) 0.000146 M, Vmax/Km(Stearoyl-CoA) 0.001268 l g^-1 s^-1, concentration(D-Sphingosine) 0.0005 M, concentration(Stearoyl-CoA) 1e-05 to 0.0008 M, Vmax 1.852e-07 mol s^-1 g^-1
  - Stearoyl-CoA + D-Sphingosine => Coenzyme A + N-Stearoyl-D-sphingosine; tissue liver; rate law Michaelis-Menten; pH 7.4, 37 °C; Vmax 1.888e-07 mol s^-1 g^-1, Vmax/Km(D-Sphingosine) 0.001105 l g^-1 s^-1, Km(D-Sphingosine) 0.000171 M, concentration(D-Sphingosine) 1e-05 to 0.0008 M, concentration(Stearoyl-CoA) 0.0005 M